HIV-1 open pre-initiation complex (HIV-1 open pre-initiation complex [nucleoplasm])
Signalling relations curated in SPIKE. Organism: Homo sapiens.
Generated from Reactome HIV_1_open_pre_initiation_complex__nucleoplasm_1. Matched to Reactome RNA Polymearse II:NTP:TFIIF complex [nucleoplasm]. Matched to Reactome HIV-1 initiation complex with phosphodiester-PPi intermediate [nucleoplasm]. Matched to Reactome HIV-1 transcription complex [nucleoplasm]. Matched to Reactome HIV-1 transcription complex containing 3 nucleotide long transcript [nucleoplasm]. Matched to Reactome HIV-1 transcription complex containing 4 nucleotide long transcript [nucleoplasm]. Matched to Reactome HIV-1 transcription complex containing 9 nucleotide long transcript [nucleoplasm]. Matched to Reactome HIV-1 transcription complex containing 11 nucleotide long transcript [nucleoplasm]. Matched to Reactome HIV-1 transcription complex containing transcript to +30 [nucleoplasm]. Matched to Reactome HIV-1 transcription complex containing extruded transcript to +30 [nucleoplasm]. Matched to Reactome HIV-1 transcription complex with (ser5) phosphorylated CTD containing extruded transcript to +30 [nucleoplasm]

- Complex with members: 
- Upstream: TFIIH activates (+) HIV-1 open pre-initiation complex by phosphorylation. Phosphorylation of serine  5 residue at the CTD of pol II largest subunit is an important step signaling the end of initiation and escape into processive elongation processes. Cdk7 protein subunit of TFIIH phosphorylates RNA Pol II CTD serine 5 residues on its heptad repeats.Generated from reactome catalysis kinase_activity_of_TFIIH__nucleoplasm_ and reaction Phosphorylation (Ser5) of RNA pol II CTD